Caption: Biosynthetic pathway of erythromycin. 6‐dEB, 6‐deoxyerythronolide B; EB, erythronolide B; MEB, 3‐O‐α‐mycarosylerythronolide B; Er‐D, erythromycin D; Er‐B, erythromycin B; Er‐C, erythromycin C; Er‐A, erythromycin A. PKS, polyketide synthetase; EryF, C6‐hydroxylase; EryBV, l‐mycarosyltransferase; EryCIII, d‐desosaminyltransferase; EryG, C3′‐O‐methyltransferase; EryK, C12‐hydroxylase.
Paper: Engineered EryF hydroxylase improving heterologous polyketide erythronolide B production in Escherichia coli . Zhifeng Liu, et al. Microb Biotechnol. 2022 May;15(5):1598-1609. PMC9049603, F1
Pathway figure: Engineered EryF hydroxylase improving heterologous polyketide erythronolide B production in Escherichia coli
